RHEA:19717: phenylalanine decarboxylase

Enzyme classification: EC 4.1.1.53, phenylalanine decarboxylase
Equation: L-phenylalanine + H(+) = 2-phenylethylamine + CO2
Left side:
- L-phenylalanine [L-phenylalanine zwitterion]: CHEBI:58095; formula C9H11NO2, charge 0; SMILES [NH3+][C@@H](Cc1ccccc1)C(=O)[O-]
- H(+) [hydron]: CHEBI:15378; formula H, charge 1; SMILES [H+]
Right side:
- 2-phenylethylamine [2-phenylethanaminium]: CHEBI:225237; formula C8H12N, charge 1; SMILES [NH3+]CCc1ccccc1
- CO2 [carbon dioxide]: CHEBI:16526; formula CO2, charge 0; SMILES O=C=O
Reaction SMILES (left to right): [NH3+][C@@H](CC1=CC=CC=C1)C(=O)[O-].[H+]>>[NH3+]CCC1=CC=CC=C1.O=C=O
Status: approved, chemically balanced.
Gene Ontology function: GO:0050174 phenylalanine decarboxylase activity
Cross-references: MetaCyc PHENYLALANINE-DECARBOXYLASE-RXN; KEGG R00699

Enzymes curated in Swiss-Prot (2 proteins, 2 organisms):
- Bacillus atrophaeus: Aromatic-L-amino-acid decarboxylase (I0DFJ0; experimental; PMID:23628927, PMID:33713143)
- Psilocybe cubensis (Psychedelic mushroom) (Stropharia cubensis): PcncAAAD, Non-canonical aromatic amino acid decarboxylase (A0A4P1LYB6; physiological direction left-to-right; experimental; PMID:30484626)

Literature: PMID:6034195, PMID:16698923, PMID:14466899
